# 2,3-bisphosphoglycerate-independent phosphoglycerate mutase (gpmI, b3612, UniProt P37689); also called BPG-independent PGAM, Phosphoglyceromutase, iPGM

Organism: Escherichia coli K-12 MG1655
EC: 5.4.2.12
General function: Involved in catalytic activity
Specific function: Catalyzes the interconversion of 2-phosphoglycerate and 3-phosphoglycerate

## Pathways
Gluconeogenesis from L-malic acid (PW000819); fructose metabolism (PW000913); glycerol metabolism (PW000914); glycerol metabolism II (PW000915); glycerol metabolism III (sn-glycero-3-phosphoethanolamine) (PW000916); glycerol metabolism IV (glycerophosphoglycerol) (PW000917); glycerol metabolism V (glycerophosphoserine) (PW000918); glycolysis and pyruvate dehydrogenase (PW000785)

## Reactions
2-Phospho-D-glyceric acid => 3-Phospho-D-glycerate (R01518; PMID 22102590)
2-Phospho-D-glyceric acid <=> 3-Phosphoglycerate (PMID 21988831)
3-Phosphoglyceric acid + 3-Phosphoglycerate => 2-Phospho-D-glyceric acid
2-Phosphoglyceric acid => 3-Phosphoglyceric acid + 3-Phosphoglycerate

## Metabolites
2-Phospho-D-glyceric acid; 2-Phosphoglyceric acid; 3-Phospho-D-glycerate; 3-Phosphoglycerate

## Gene Ontology
Component: cell part; cytoplasm; intracellular part
Function: binding; catalytic activity; cation binding; intramolecular transferase activity; intramolecular transferase activity, phosphotransferases; ion binding; isomerase activity; manganese ion binding; metal ion binding; phosphoglycerate mutase activity; transition metal ion binding
Process: alcohol metabolic process; glucose catabolic process; glucose metabolic process; hexose metabolic process; metabolic process; monosaccharide metabolic process; small molecule metabolic process

## References
PMID 9278503, PMID 10493123, PMID 10437801, PMID 16738553, PMID 8041620